Possible Homo sapiens genes, matched automatically to the figure's text: AIRE, TNFSF11

Caption: RANKL inhibition as a novel cancer immunotherapy. RANK/RANKL signaling has long been known to play an active role in supporting tumorigenesis through angiogenesis and metastasis both of which can be targeted through RANKL inhibition with Denosumab. However, blocking RANKL has recently gathered promise as a new avenue for cancer immunotherapy which may have complimentary and synergistic effects with known check point inhibitors in fighting cancer. How blocking RANKL achieves this is not known, although several hypotheses exist. In the thymus, the RANKL/RANK pathway is critical for CD80+ AIRE+ medullary thymic epithelial cell (mTEC) maturation and central tolerance. Temporarily blocking central tolerance through blocking RANK/RANKL by Denosumab could potentially increase the generation of more aggressive anti-tumor antigen T cells. Activated T cells and NK cells in the tumor microenvironment (TME) express RANKL on their surface, which can interact with RANK+ tumor cells to induce immunosuppression in these infiltrating cells. Blocking RANKL with Denosumab would overcome this suppression. Tumor-derived RANKL has also been suggested to play a role in converting RANK+ infiltrating T cells into immune-suppressing regulatory T cells (Tregs) in the TME.
Paper: Targeting the RANKL/RANK/OPG Axis for Cancer Therapy. Jie Ming, et al. Front Oncol. 2020;10:1283. PMC7426519, Figure 3
Pathway figure: RANKL inhibition as a novel cancer immunotherapy
